Regulon: GCR2 regulon (part 5 of 5)
Species: Saccharomyces cerevisiae S288c
Database: YEASTRACT+
Systematic name: YNL199C
Product: Gcr2p
Targets: 5681 genes: 173 with DNA binding evidence, 5659 with expression evidence, 151 with both
Sign: positive means that the factor raises the gene's expression

SCO2, ETR1, YPK3, CDS1, RKM3, RPL4A, YBR032W, CHS2, ATP3, GIP1, RFS1, YBR053C, PRP6, MRX18, MUM2, UBP14, AKL1, ORC2, NRG2, HSP26, PFF1, RPG1, SPT7, UBC4, TEC1,
MIS1, KHA1, GWT1, TRL1, ARP4, SCP160, PRY1, PRY3, ICS3, NET1, SMC3, JEM1, YJL068C, DLS1, LAS21, NUP82, ZAP1, LOG1, TIM54, PEP8, IRC8, MTR4, UBX6, GYP6, MHP1,
NSP1, NUP192, TAD2, KAR2, HCA4, YPR204W, YBR219C, COQ21, YCL019W, YDR034C-D, SNR19, RDN25-2, YDR034C-C, YDR210W-A, YDR261C-C, YDR365W-A, LYS20, YER078W-A, ITS2-1, YER137C-A, YFL002W-A, SNR17A, YAR010C, YGR027W-A, YGR109W-B,
YGR109W-A, YHL009W-A, SNR11, YHR007C-A, RDN5-6, RDN58-2, YHR175W-A, YIL082W-A, YJR028W, YJR026W, RDN37-2, LYS21, TAR1, YLR154C-H, YLR154C-G, YLR157C-A, YLR227W-A, YLR256W-A, SNR189, NME1, YLR410W-A, YML040W, GIP2, CMC4, SNR10,
YNL054W-A, YNL042W-B, YOL103W-A, SNR13, ITS1-1, YOR192C-A, YOR343W-B, YOR343W-A, YRF1-8, YPL257W-A, LSR1, YPR137C-A, YPR158C-C, YBL005W-A, YBR196C-B, YJL047C-A, SNR3, SNR30, SNR34, SNR35, SNR42, SNR44, SNR45, SNR5, SNR8,
SNR9, SUF7, YCL020W, YDR210W-B, YDR261W-A, YDR261W-B, YFL002W-B, YGR161W-A, YGR161W-B, YGR161W-C, YLR410W-B, YMR046C, YOR192C-B, YPR159C-A, YNCP0022W, YNCE0022C, YNCN0009W, YNCG0032W, NAG1, RPR1, SCR1, SRG1, YBL100W-A, YBL100W-B, COX26,
MEO1, RDN5-1, DPC13, MIN9, RDN58-1, RDN5-2, RDN5-3, RDN5-4, RDN25-1

RNA-seq analysis - WT vs TF Deletion (indirect evidence; Shin 2021, PMID 33842449). Strain SR7. Condition: Cells were cultivated at 30°C in deWned yeast media (Difco) with thiamine (1 uM) and supplemented with amino acids and ethanol (3%) or glucose (2%) as carbon sources. Genes positively regulated (1967):
RXT2, VPS15, MMS4, SIF2, VID24, AIM3, ALG1, RAD16, TKL2, PTC4, TPS1, ATG14, OPY1, SHE3, CCZ1, AGP2, YBR138C, ATG42, MRPS9, RTC2, YSW1, ARA1, TBS1, APD1, RIB7,
SLI15, ICS2, CDC28, EXO5, UBS1, PEX32, SSE2, NPL4, SMY2, FZO1, YPC1, YBR184W, PCH2, MSI1, TAF5, KTR4, COS111, LDH1, FTH1, AME1, NGR1, SDS24, YBP1, ATG12, PCS60,
YBR225W, ROT2, OM14, ABD1, PRP5, VVS1, SPO23, MTC4, RIB5, BIT2, HSM3, UBX7, CHK1, PPS1, DPB3, PAF1, SAF1, DUG2, YBR284W, APE3, YBR287W, BSD2, VBA2, SUL1, PCA1,
PHO89, MAL33, MAL31, MAL32, COS2, GEX1, VBA3, LRE1, POF1, GLK1, ATG22, LSB5, RRP7, FUS1, HBN1, DCC1, YCP4, ADY2, PET18, HTL1, YCR023C, YCR025C, NPP1, SYP1, RBK1,
TAF2, YCR043C, PER1, ARE1, TVS1, HCM1, RAD18, ATG15, CPR4, SOL2, ERS1, FUB1, PTC6, SRB8, KIN82, MSH3, CDC50, OCA4, YCR099C, EMA35, YCR101C, YCR102C, PAU3, COS7, ADY3,
YPD1, GYP7, MFG1, BRE4, PTP1, WHI4, HBT1, FMP45, YDL218W, RRI1, GDH2, PRR2, YDL211C, GLE1, RTN2, ACK1, MGT1, YDL199C, ASF2, SNF3, NUS1, PPH22, MRX19, GID12, DLD1,
UGA3, UGX2, SFA1, CDC9, ENT1, DHH1, STE7, CMR1, ATG9, CRD1, SRF1, CDC53, STF1, VCX1, ATG20, TMA17, YDL109C, PHO2, NSE4, DUN1, RPN6, UBX3, NUR1, ASM4, LUC7,
NDE2, MRK1, VAM6, RXT3, AHK1, RAD59, MBP1, MCH1, MTF2, GPR1, MPS1, MRX9, RTK1, DIA3, GPM2, RPN4, ERP3, CDC7, SLX5, PTC1, MED2, MCD1, NTH1, RAD57, MAF1,
SOK1, GAL3, SNQ2, ATG31, VPS54, REG1, RAD28, MIX14, PST2, LYS14, EHD3, ENA5, ENA2, ENA1, RSM10, NRG1, BAP3, VMS1, DET1, DBF4, CDC34, YOS9, TGL2, UBC5, DOA4,
FMP16, PPH3, PDC2, STN1, AFR1, SLU7, ILT1, GIS1, BMH2, TVP15, STE5, SPO71, TMS1, TRS85, YDR109C, FOB1, PDS1, APC4, INO2, ECM18, FIN1, YDR131C, RGP1, PEX7, SAN1,
EKI1, CTH1, SAC3, SSY1, SEC5, STB3, ARG82, SDH4, NVJ3, SCC2, CDC1, SND1, NUP42, CAB5, CBS2, VPS64, RAV2, COQ4, MSC2, UME6, MSS4, ADR1, MFB1, YDR222W, CRF1,
HTB1, PCF11, IVY1, COX20, HEM1, PRP42, YDR239C, SNU56, PRP28, PEX5, VHS1, YDR248C, YDR249C, MET32, CHL4, RMD5, CTA1, YDR262W, DIN7, AKR1, PEX10, HEL2, CCC2, GLO2, DON1,
MTH1, DPP1, ZIP1, MGP12, INM2, NSE3, RTT103, HRQ1, HDA2, PFU1, PMT7, GIC2, TFB1, PIB1, IPK1, HIM1, PEP7, YCG1, YSP2, PEX3, UBX5, GPI8, IRC3, RQC1, SWR1,
YDR338C, HXT7, HXT6, ATP22, SBE2, SPC110, GGA1, YPR1, DXO1, CTS2, FRQ1, SDH6, ARO10, YRA1, CIN10, DIT2, PDR15, TRS120, ARO80, SIP1, CAD1, SNX41, PPM1, PPZ2, THI74,
ECM11, PPN1, TSA2, NHX1, PFA5, TFB3, MFA1, STP1, PKH3, PEX29, DIG2, PHO8, VPS52, PKH1, SEC20, LCD1, PLM2, LPP1, SPG3, PSP1, GMC1, GIN4, GNP1, GRX2, EMI2,
GRH1, EUG1, URC2, SPS2, SNA2, APA2, CAB1, HSP31, FIT1, STL1, PAD1, IRC4, YDR541C, PAU10, RMD6, DSF1, HXT13, YEL067C, SIT1, AVT2, CAN1, NPR2, PRB1, SDD1, AFG1,
FRD1, GTA1, YEF1, CYC7, ECM10, YEL023C, PXP1, MMS21, VAC8, UBC8, GLC3, VAB2, TIR1, HEM14, FAA2, ISC1, GPA2, SRB4, YAT2, HVG1, YER039C-A, GLN3, YEN1, MXR1, MEI4,
ACA1, SPO73, SAP1, ISD11, JHD1, PCL6, GPP2, VHR2, ICL1, RRT13, RGI1, PTP3, YER076C, YER079W, AIM9, YER084W, LDM1, MET6, RAD51, SHC1, UBP9, AST2, SWI4, AVT6, YER121W,
YCK3, DSE1, RSP5, VFA1, COM2, YER135C, RTR1, EMP65, COX15, MAG1, DDI1, UBP5, FTR1, PEA2, SPI1, COG3, SPT2, RAD4, CCA1, RPH1, RAD24, TMT1, ECM32, DMC1, ISC10,
PUG1, YER188W, COS4, AQY3, ZNF1, ALR2, SWP82, EMP47, RGD2, LAM5, FET5, RPO41, AGX1, STE2, GAT1, PAU5, HSP12, HXT10, CDC4, SMC1, SAD1, FAR7, UBP6, DCV1, CMK1,
GSY1, IGD1, FAB1, ATG18, ULI1, ECO1, CDC14, PTR3, MET10, PHO4, IRC5, OSW7, SAP155, KEG1, MRX20, KGD4, PRE4, HXK1, IRC7, YGL262W, VEL1, ZRT1, RTG2, RMR1, ZIP2,
PDE1, BRR6, HAP2, SAP4, VID30, MDM34, KIP3, POX1, MCM6, DSD1, YGL193C, IME4, CDC55, YGL185C, STR3, MND1, GTS1, ATG1, TOS3, NUP49, SPO74, CUP2, RAD54, SUT1, AIM14,
RCK1, AMS1, PEX14, NUT1, RRT6, TIP20, GPI10, HUL5, FLC3, PCL10, ITC1, RSM23, SOH1, MET13, MON1, GPG1, COQ8, SLD3, VPS73, PAN2, SPC105, GUP1, SCY1, YGL081W, MPC1,
MPS2, HSF1, AFT1, SGF73, PYC1, PKP2, GEP7, PRM8, OCH1, PNC1, MIG1, YGL034C, PIB2, ATE1, PDR1, MPO1, PMC1, COG7, CDH1, ERP6, STF2, SEC9, NMA2, EAT1, UGA1,
MTL1, YGR026W, GSC2, YGR035C, NQM1, RME1, TAM41, TFC4, YGR050C, MCO32, MUP1, VHT1, GID10, YGR067C, ART5, ROM1, ENV11, PIL1, PDC6, CTT1, TEL2, SRB5, CLD1, YGR111W, SHY1,
DAM1, YGR122W, VSB1, YGR127W, YGR130C, FHN1, PHB1, PEX4, CAF130, VPS62, SKN1, THI4, GPC1, GTO1, OKP1, RNR4, BUB1, XKS1, FYV8, SNG1, YPP1, PMT6, YGR201C, TDA10, MVB12,
TRX2, RTA1, GPI1, CRM1, PET54, HSV2, AMA1, BNS1, PHB2, NAS6, PHO81, MIC26, SPG1, YGR237C, KEL2, YAP1802, LSC2, SOL4, COQ6, GND2, MTM1, RAD2, YGR266W, HUA1, YTA7,
IMA1, MAL11, MAL12, COS6, COS8, ARN2, ARN1, CBP2, YHL037C, MUP3, VMR1, GUT1, ECM29, OCA5, RIM101, RIM4, NPR3, AIM17, YHL017W, ETP1, OSH7, LEU5, NEM1, STP2, YSC84,
YSC83, YHR022C, DAP2, RRM3, ERC1, YHR033W, NEL1, PUT2, MSC7, DOG2, DOG1, SMF2, RSC30, PCL5, PPE1, YHR078W, LAM4, KSP1, NAM8, RTC3, HXT4, HXT5, PAL2, GRE3, YPT35,
TRR2, DMA1, ORC6, SET1, CIA2, YHR131C, SPL2, ARO9, YHR138C, SPS100, DSE2, PEX28, MTC6, SPO16, LAM1, PEX18, YAP1801, THP2, MTG2, ATG7, SPC97, ROF1, STB5, YHR180W, SVP26,
PFS1, PTH1, MDM31, NVJ1, AIM18, AIM46, SMN1, SCH9, SKN7, SET5, YHR210C, YHR214W, PHO12, CSS1, SOA1, YIL165C, NIT1, SUC2, POT1, BNR1, GUT2, NDC80, SSL2, AXL2, REV7,
TPM2, OM45, VHS2, FKH1, ASG1, MET18, POG1, SDP1, COX5B, YIL108W, PFK26, SLM1, XBP1, SGA1, FYV10, PRK1, ICE2, YIL089W, RCI37, HOP1, PCI8, YIL067C, RNR3, YRB2, YIL060W,
YIL059C, RGI2, VHR1, YIL055C, PCL7, NEO1, MET30, PIG2, PKP1, NOT3, CST6, ULP2, EMA17, VID28, FAA3, NAS2, YIA6, INP51, MPH1, EGH1, MSL1, DSN1, VLD1, YIR016W, MET28,
YAP5, DAL81, DAL1, DAL4, DAL7, DAL3, MGA2, LYS1, YIR042C, PAU1, IMA4, YJL213W, OPT1, PEX2, CBP1, RCY1, ECM25, MBB1, SWE1, MNN5, ATG36, RBH1, SWI3, KRE9, TPK1,
YJL163C, JJJ2, FMP33, SSY5, FBP26, VPS35, INO1, DAS1, IRC9, YAK1, GLG2, YJL132W, SPT10, ASF1, MDV1, GZF3, PRM10, YJL107C, IME2, GSM1, GSH1, LSB6, RNR2, RRN7, BBC1,
CTK2, SYS1, COX16, POL31, MET3, YJR015W, TES1, REC107, RAV1, RAD26, HUL4, MLO127, VPS55, BFA1, KCH1, YJR056C, PTK2, YJR079W, GRR1, JSN1, IME1, YJR096W, YJR098C, AIM25, SOD1,
YMR1, YJR115W, JHD2, ENT3, STR2, TTI2, MET5, IML1, YJR154W, AAD10, COS5, FRE2, COS9, SRY1, JEN1, STE6, MNN4, MIA40, MST1, SDS22, HYM1, PXA2, FAT3, COY1, LST4,
ZRT3, NNK1, KKQ8, MCD4, YKL162C, GPM1, NNR2, MCR1, AVT3, OCT1, RCI50, PGM1, DGR2, PRR1, ABF1, SLD2, YKL107W, AAT1, APE1, HSL1, YPF1, CWP1, YJU3, MBR1, YKL091C,
CUE2, CYT2, SRX1, SMY1, AAN1, MUD2, STB6, NUP100, YNK1, YET1, YKL063C, MSN4, SPC42, NFU1, PTM1, UGP1, TUL1, PAN3, SPT23, PRP40, UFD4, BYE1, MET14, PAP1, OSH6,
FOX2, MIC60, IRS4, BCH2, SET3, GMH1, DAL80, DID2, SPC34, KAE1, GAP1, FMP46, TRK2, HFL1, MRS4, RHO4, GLG1, KTR2, OAF3, CCP1, GPT2, MET1, DRE2, SIS2, YKR073C,
ECM4, MSA2, TGL4, PXL1, PCK1, UBP11, SIR1, VBA5, GEX2, AYT1, MHT1, MMP1, GTT2, HSU1, YLL056C, YCT1, YLL053C, AQY2, FRE6, FPS1, UBI4, IRC19, GPI13, FRA1, PAU17,
POM33, PSR1, LMO1, SFI1, RTT109, YLR001C, SSL1, SSK1, NSE1, TEN1, YLR012C, POM34, PSR2, IZH3, YLR030W, YLR031W, RAD5, SMF3, MLH2, PAU23, RIC1, NFG1, YLR046C, FRE8, SPT8,
XYL2, LAM6, BOS1, SIC1, EMP46, GAL2, SRL2, ALT1, XDJ1, SUL2, NYV1, KIN2, CHA4, APC9, CDC45, LCL2, REX3, YLR108C, AHP1, YLR112W, MSL5, CLF1, YPS1, APC2, ACE2,
SLX4, TIS11, PUT1, ACF2, GID11, PCD1, RNH203, SHH4, TAG1, IDP2, RFX1, YLR177W, TFS1, SWI6, TOS4, ATG26, PEX13, UPS1, HMX1, ENT2, CLB4, ATG38, TUB4, CRR1, FRE1,
MSC3, UCC1, BUR2, ADY4, ECM22, EST1, FAR10, VPS34, ERF2, SSP120, SYM1, NDL1, GSY2, LCB5, RED1, NEJ1, PDR8, BOP2, DCS1, PIG1, SMD2, YSH1, PUT7, ECI1, CTS1,
MEC3, COQ11, YLR297W, ECM38, MET17, IMH1, ATG39, MRPL15, SPH1, NKP2, EST2, CWC24, PEX30, TMA10, NMA1, REC102, MID2, VRP1, YLR345W, CIS1, LUG1, ATG33, STE11, NMD4, MDM30,
SSQ1, VID22, STP3, PSY3, CTF3, NAM2, SMC6, ART10, VPS33, SKI2, SFP1, YLR415C, VPS36, ATG17, SPP382, ATG23, ECM30, DIF1, CAR2, SEC39, SIR3, ECM7, FMP27, PDP3, NBP1,
GAB1, COS3, YML131W, MSC1, RSC9, PHO84, GTR1, NDI1, YML119W, TAF8, DAT1, CTK3, BUL2, ZDS2, PML39, CAC2, TSL1, RAD10, RPM2, UFO1, DAK1, SMA2, TEM1, PIF1, NTE1,
HUG1, SML1, CMP2, CYB2, RSE1, GSF2, PRP39, CAT2, VPS71, YMD8, NDC1, USA1, YOX1, NSE5, UNG1, CVM2, PPZ1, UBX2, MIN4, YAP1, GLO1, YML003W, MVP1, TAF4, ADI1,
ANY1, HXT2, SEC59, SPO20, PEX9, STB4, MAC1, MSS1, MRPL3, PEX12, YMR027W, FAR8, RSF1, EIS1, HOF1, RCH1, IMP2, MIH1, MSN2, YET2, ARA2, IOC4, NUP116, CSM3, STB2,
STV1, FET3, RNA14, RIM9, AEP1, SOV1, AVO2, PDS5, VPS20, CTF18, ISF1, YMR084W, YMR085W, SEG1, PDL32, YMR090W, NPL6, AIP1, CTF13, MTG1, ATP25, MUB1, LAF1, YPK2, PGM2,
YKU80, SPG4, HFD1, EUC1, YMR114C, MGR3, SPC24, SHH3, ASI1, EPO1, DLT1, SAS2, REC114, ERG29, PSO2, RIM11, SIP5, LDO45, LDO16, YIM1, YMR155W, AIM36, YMR158C-A, ATG16, CVM1,
INP2, MSS11, PAH1, MME1, ALD3, ALD2, EAR1, HOT1, DDR48, PAI3, SIP18, SPT21, CTL1, YMR181C, SSO2, ADD37, YMR187C, GCV2, SGS1, SPG5, GYL1, ICY1, YMR196W, VTI1, CIK1,
RAD14, YMR206W, YMR209C, MGL2, SKY1, FMP42, UBP8, PEP5, BCH1, RKR1, GAD1, GTO3, HOR7, MLO1, YMR253C, GFD1, ROY1, TPS3, YMR262W, YMR265C, RRN9, URA10, CAT8, GPI12, AEP2,
YKU70, HER2, PRC1, YME2, UBP15, GLC8, TGL3, YMR315W, SNO4, ERR3, COS1, PFA3, KRE1, VNX1, SKP2, STB1, MCK1, BXI1, YPT11, TOS6, TRF5, MRX6, MSB3, MID1, PCL1,
CAF40, WSC2, MET2, BOR1, GOR1, TOF1, ALP1, BSC4, YIF1, LTO1, RTC4, TEX1, SLA2, ATG2, ZWF1, YTP1, BNI4, ELA1, URE2, CNM67, SQS1, ATG4, ALG9, PPN2, PEX17,
VID27, RTT106, NNR1, GCR2, SLZ1, YNL195C, YNL194C, YNL193W, DUG3, NPR1, MRPL22, MDG1, APC1, SKO1, YNL165W, CBK1, ASI2, PGA1, NSG2, CUZ1, MPF1, YNL134C, FYV6, SPC98, ESBP6,
DCP2, DMA2, YNL115C, INP52, LEU4, MET4, AVT4, YNL095C, YPT53, YNL092W, RHO2, PMS1, VAC7, COG5, SFB2, SLM2, COG6, YNL034W, YNL033W, HHF2, CRZ1, SSN8, YNL019C, PBI2, HEF3,
YNL011C, IDP3, ATO2, ATG3, PRP2, SNF12, CPR8, ALG12, ABZ1, SOL1, EGO4, ZRG17, MRX15, AGA1, PET494, FPK1, YNR048W, BIO5, BIO3, FRE4, YNR061C, YNR068C, BSC5, YNR071C, HXT17,
MAN2, AIF1, BDS1, YOL162W, YOL159C-A, HXT11, HPF1, ZPS1, GRE2, SPT20, RTC1, PFK27, HRT1, YOL131W, VPS68, MCH4, RRI2, MSN1, SKM1, YOL107W, WSC3, PKH2, HMI1, SPO21, MSH2,
HAL9, YOL085C, PHM7, ATG34, ATG19, DSC2, THP1, SDH5, NUF2, HST1, RIB2, INP54, APM4, MAM3, PSH1, AIM39, DDR2, GAL11, RRT8, LDS2, PEX15, SIL1, LAG2, YOL024W, TAT2,
TLG2, ESC8, HRD1, PLB3, CSI2, TOP1, SIN3, PHO80, TIR2, PET127, YOR019W, DDL1, AHC1, DFG16, HMS1, SHE4, PEP12, HIR2, WHI2, IRC23, RSB1, TMC1, VHS3, SGT1, YNG1,
MSA1, NRT1, SGO1, UFE1, SKI7, RTS2, DIA2, TGL5, TCB1, YVC1, PTC5, ECM3, CRC1, VAM3, RGS2, TFC7, CEX1, AZF1, GCY1, UBP2, CAT5, AFI1, ORT1, VPS17, ARP8,
LSC1, ELG1, MDM32, MRPL23, ATG40, PDR5, SLP1, ISN1, NFI1, PET123, MTR10, PNS1, YRR1, LCB4, YRM1, DCS2, MPC54, GAC1, DCI1, LAS17, GSP2, YOR186W, SPR1, PEX27, TOA1,
SLK19, PTP2, MGM1, STE13, RCN2, MCT1, ISU2, HER1, MCP1, WTM1, MKK1, YOR238W, ESA1, DGA1, APC5, TRE2, PAC1, RIM20, RDL1, MPD1, YOR289W, MCH5, COT1, FAA1, PMT3,
FRT1, PDR10, KRE5, YOR338W, PUT4, CIN1, TFB6, SOG2, MSC6, GDS1, CIR2, SNX3, PDE2, PIP2, SCP1, RAD17, NDD1, NUD1, ALD4, FRE3, FIT2, FRE5, YOR387C, FDH1, HSP33,
ERR1, PAU22, ERR2, HSP32, SAM3, PBI1, MDL2, KAR9, PLC1, ACM1, DIP5, YPL264C, CUB1, APM1, THI21, YPL257W, BBP1, GYP5, GAL4, YPL247C, ENV7, USV1, YPL229W, CET1, ALG5,
MMT2, GRE1, FMP40, FLC1, PCL8, THI6, IPL1, RKM1, PGC1, TPK2, AFT2, YIG1, CSM4, OXR1, DDC1, GUP2, POS5, UIP4, CTI6, TCO89, CUP9, NIP100, COX10, OYE3, MEX67,
MRX4, REV3, ATG29, MLH3, YPL162C, BEM4, PET20, PEP4, RAD53, RRD2, YPL150W, PPT2, PXA1, FRK1, MKK2, SPP1, ISU1, ODC1, RDS2, COX11, TBF1, SPC29, RNY1, TFB2, VPS30,
DBP1, MRP51, HOS3, YPL113C, PEX25, CAR1, CQD1, DPC25, SYH1, MSD1, FMP30, ATG21, EEB1, YPL077C, YTA6, UBP16, MUK1, BTS1, YPL068C, RGL1, CWC27, ALD6, MFM1, GRX5, SUR1,
LCL1, LEE1, SGF11, VPS16, SSN3, YPL039W, PMA2, TRM44, VTC3, IRC15, TAF3, CHL1, TFC8, LSP1, ULA1, CIT3, HAL1, REC8, RLF2, SDD4, YME1, CCL1, ATH1, APL4, CSR2,
NTO1, SRO7, MSF1, ATG11, SEC8, JID1, MED1, YPR071W, NOT5, OPY2, YPR078C, MRL1, MDM36, ASA1, YPR089W, NVJ2, YPR096C, COG4, ISR1, GLD1, DBF20, CLB5, YPR127W, ANT1, SCD6,
TAZ1, KAR3, YPR148C, NCE102, SUE1, MAY24, PIN3, NCA2, KRE6, GPH1, NUT2, GDB1, ATG13, PZF1, ARR1, ARR2, ARR3, BDH2, ACS1, FLC2, OAF1, GEM1, PTA1, CDC24, FUN19,
PRP45, GIP4, SNC1, FRT2, PSK1, DEP1, CYS3, SWD1, RFA1, UIP3, YAT1, YAR068W, PHO11, RTG3, ECM21, MRX3, HOI1, BOI1, CDC27, ATG8, SSA3, AAR2, PRX1, YEL1, SHP1,
PIN4, MOH1, RRT1, PSY4, YBL044W, STU1, RRN6, LAA2, PDR3, NTH2, COQ1, UGA2, DSF2, FLR1, HHT1, YBR013C, GRX7, GAL7, GAL1, SCO2, YPK3, SCO1, CHS2, FAT1, TCM62,
GIP1, ZTA1, FMP23, REG2, RFS1, YBR053C, MRX18, ORC2, CNM1, ECM2, BAP2, ALG14, HSP26, RDH54, ECM8, SLM4, SPT7, IST2, POL30, KHA1, TOK1, DPB11, SIP4, ALY2, TAX4,
JEM1, ARG2, MPM1, BNA3, YHC3, BIT61, IKS1, ZAP1, TDH1, CHM7, SDH9, GYP6, YJL043W, LOH1, SNX4, VPS53, YBR182C-A, YBR221W-A, YCR095W-A, YDR003W-A, YDR169C-A, CSH1, YER053C-A, YFL041W-A, YGL007C-A,
YGR109W-B, YHR007C-A, YHR050W-A, YIL082W-A, YIR018C-A, LSO1, YKL068W-A, EMT3, GIP2, YMR175W-A, CMC4, DGR1, SLO1, MCO10, YOR316C-A, YOR376W-A, YPL119C-A, YPL038W-A, SPO24, YAL063C-A, TRT2, AAP1, SUP53, YGR161W-C, YGR174W-A,
YNCG0023C, YNCK0005C, YNCG0043C, YNCM0020W, YNCG0040C, YNCL0009C, YNCP0016W, MIN6, RUF21, COX26, WIP1, YCL048W-A, YDL022C-A, CMI8, DPC7, YPR145C-A, YNCL0039W

RNA-seq analysis - WT vs TF Deletion (indirect evidence; Shin 2021, PMID 33842449). Strain SR7. Condition: A colony of yeast cells was pre-cultured in 5 mL YPD for 24 h at 30°C and 250 rpm. The culture containing 25 or 2.5 mg cells  was centrifuged at 15,000 rpm for 1 min at 4°C. The cells were resuspended in 50 mL YPD (40 g/L glucose) in a 250 mL Erlenmeyer flask. RNA was extracted from exponentially growing 0.5 mg cells. Transcription factor gene deletion. Genes positively regulated (1967):
RXT2, VPS15, MMS4, SIF2, VID24, AIM3, ALG1, RAD16, TKL2, PTC4, TPS1, ATG14, OPY1, SHE3, CCZ1, AGP2, YBR138C, ATG42, MRPS9, RTC2, YSW1, ARA1, TBS1, APD1, RIB7,
SLI15, ICS2, CDC28, EXO5, UBS1, PEX32, SSE2, NPL4, SMY2, FZO1, YPC1, YBR184W, PCH2, MSI1, TAF5, KTR4, COS111, LDH1, FTH1, AME1, NGR1, SDS24, YBP1, ATG12, PCS60,
YBR225W, ROT2, OM14, ABD1, PRP5, VVS1, SPO23, MTC4, RIB5, BIT2, HSM3, UBX7, CHK1, PPS1, DPB3, PAF1, SAF1, DUG2, YBR284W, APE3, YBR287W, BSD2, VBA2, SUL1, PCA1,
PHO89, MAL33, MAL31, MAL32, COS2, GEX1, VBA3, LRE1, POF1, GLK1, ATG22, LSB5, RRP7, FUS1, HBN1, DCC1, YCP4, ADY2, PET18, HTL1, YCR023C, YCR025C, NPP1, SYP1, RBK1,
TAF2, YCR043C, PER1, ARE1, TVS1, HCM1, RAD18, ATG15, CPR4, SOL2, ERS1, FUB1, PTC6, SRB8, KIN82, MSH3, CDC50, OCA4, YCR099C, EMA35, YCR101C, YCR102C, PAU3, COS7, ADY3,
YPD1, GYP7, MFG1, BRE4, PTP1, WHI4, HBT1, FMP45, YDL218W, RRI1, GDH2, PRR2, YDL211C, GLE1, RTN2, ACK1, MGT1, YDL199C, ASF2, SNF3, NUS1, PPH22, MRX19, GID12, DLD1,
UGA3, UGX2, SFA1, CDC9, ENT1, DHH1, STE7, CMR1, ATG9, CRD1, SRF1, CDC53, STF1, VCX1, ATG20, TMA17, YDL109C, PHO2, NSE4, DUN1, RPN6, UBX3, NUR1, ASM4, LUC7,
NDE2, MRK1, VAM6, RXT3, AHK1, RAD59, MBP1, MCH1, MTF2, GPR1, MPS1, MRX9, RTK1, DIA3, GPM2, RPN4, ERP3, CDC7, SLX5, PTC1, MED2, MCD1, NTH1, RAD57, MAF1,
SOK1, GAL3, SNQ2, ATG31, VPS54, REG1, RAD28, MIX14, PST2, LYS14, EHD3, ENA5, ENA2, ENA1, RSM10, NRG1, BAP3, VMS1, DET1, DBF4, CDC34, YOS9, TGL2, UBC5, DOA4,
FMP16, PPH3, PDC2, STN1, AFR1, SLU7, ILT1, GIS1, BMH2, TVP15, STE5, SPO71, TMS1, TRS85, YDR109C, FOB1, PDS1, APC4, INO2, ECM18, FIN1, YDR131C, RGP1, PEX7, SAN1,
EKI1, CTH1, SAC3, SSY1, SEC5, STB3, ARG82, SDH4, NVJ3, SCC2, CDC1, SND1, NUP42, CAB5, CBS2, VPS64, RAV2, COQ4, MSC2, UME6, MSS4, ADR1, MFB1, YDR222W, CRF1,
HTB1, PCF11, IVY1, COX20, HEM1, PRP42, YDR239C, SNU56, PRP28, PEX5, VHS1, YDR248C, YDR249C, MET32, CHL4, RMD5, CTA1, YDR262W, DIN7, AKR1, PEX10, HEL2, CCC2, GLO2, DON1,
MTH1, DPP1, ZIP1, MGP12, INM2, NSE3, RTT103, HRQ1, HDA2, PFU1, PMT7, GIC2, TFB1, PIB1, IPK1, HIM1, PEP7, YCG1, YSP2, PEX3, UBX5, GPI8, IRC3, RQC1, SWR1,
YDR338C, HXT7, HXT6, ATP22, SBE2, SPC110, GGA1, YPR1, DXO1, CTS2, FRQ1, SDH6, ARO10, YRA1, CIN10, DIT2, PDR15, TRS120, ARO80, SIP1, CAD1, SNX41, PPM1, PPZ2, THI74,
ECM11, PPN1, TSA2, NHX1, PFA5, TFB3, MFA1, STP1, PKH3, PEX29, DIG2, PHO8, VPS52, PKH1, SEC20, LCD1, PLM2, LPP1, SPG3, PSP1, GMC1, GIN4, GNP1, GRX2, EMI2,
GRH1, EUG1, URC2, SPS2, SNA2, APA2, CAB1, HSP31, FIT1, STL1, PAD1, IRC4, YDR541C, PAU10, RMD6, DSF1, HXT13, YEL067C, SIT1, AVT2, CAN1, NPR2, PRB1, SDD1, AFG1,
FRD1, GTA1, YEF1, CYC7, ECM10, YEL023C, PXP1, MMS21, VAC8, UBC8, GLC3, VAB2, TIR1, HEM14, FAA2, ISC1, GPA2, SRB4, YAT2, HVG1, YER039C-A, GLN3, YEN1, MXR1, MEI4,
ACA1, SPO73, SAP1, ISD11, JHD1, PCL6, GPP2, VHR2, ICL1, RRT13, RGI1, PTP3, YER076C, YER079W, AIM9, YER084W, LDM1, MET6, RAD51, SHC1, UBP9, AST2, SWI4, AVT6, YER121W,
YCK3, DSE1, RSP5, VFA1, COM2, YER135C, RTR1, EMP65, COX15, MAG1, DDI1, UBP5, FTR1, PEA2, SPI1, COG3, SPT2, RAD4, CCA1, RPH1, RAD24, TMT1, ECM32, DMC1, ISC10,
PUG1, YER188W, COS4, AQY3, ZNF1, ALR2, SWP82, EMP47, RGD2, LAM5, FET5, RPO41, AGX1, STE2, GAT1, PAU5, HSP12, HXT10, CDC4, SMC1, SAD1, FAR7, UBP6, DCV1, CMK1,
GSY1, IGD1, FAB1, ATG18, ULI1, ECO1, CDC14, PTR3, MET10, PHO4, IRC5, OSW7, SAP155, KEG1, MRX20, KGD4, PRE4, HXK1, IRC7, YGL262W, VEL1, ZRT1, RTG2, RMR1, ZIP2,
PDE1, BRR6, HAP2, SAP4, VID30, MDM34, KIP3, POX1, MCM6, DSD1, YGL193C, IME4, CDC55, YGL185C, STR3, MND1, GTS1, ATG1, TOS3, NUP49, SPO74, CUP2, RAD54, SUT1, AIM14,
RCK1, AMS1, PEX14, NUT1, RRT6, TIP20, GPI10, HUL5, FLC3, PCL10, ITC1, RSM23, SOH1, MET13, MON1, GPG1, COQ8, SLD3, VPS73, PAN2, SPC105, GUP1, SCY1, YGL081W, MPC1,
MPS2, HSF1, AFT1, SGF73, PYC1, PKP2, GEP7, PRM8, OCH1, PNC1, MIG1, YGL034C, PIB2, ATE1, PDR1, MPO1, PMC1, COG7, CDH1, ERP6, STF2, SEC9, NMA2, EAT1, UGA1,
MTL1, YGR026W, GSC2, YGR035C, NQM1, RME1, TAM41, TFC4, YGR050C, MCO32, MUP1, VHT1, GID10, YGR067C, ART5, ROM1, ENV11, PIL1, PDC6, CTT1, TEL2, SRB5, CLD1, YGR111W, SHY1,
DAM1, YGR122W, VSB1, YGR127W, YGR130C, FHN1, PHB1, PEX4, CAF130, VPS62, SKN1, THI4, GPC1, GTO1, OKP1, RNR4, BUB1, XKS1, FYV8, SNG1, YPP1, PMT6, YGR201C, TDA10, MVB12,
TRX2, RTA1, GPI1, CRM1, PET54, HSV2, AMA1, BNS1, PHB2, NAS6, PHO81, MIC26, SPG1, YGR237C, KEL2, YAP1802, LSC2, SOL4, COQ6, GND2, MTM1, RAD2, YGR266W, HUA1, YTA7,
IMA1, MAL11, MAL12, COS6, COS8, ARN2, ARN1, CBP2, YHL037C, MUP3, VMR1, GUT1, ECM29, OCA5, RIM101, RIM4, NPR3, AIM17, YHL017W, ETP1, OSH7, LEU5, NEM1, STP2, YSC84,
YSC83, YHR022C, DAP2, RRM3, ERC1, YHR033W, NEL1, PUT2, MSC7, DOG2, DOG1, SMF2, RSC30, PCL5, PPE1, YHR078W, LAM4, KSP1, NAM8, RTC3, HXT4, HXT5, PAL2, GRE3, YPT35,
TRR2, DMA1, ORC6, SET1, CIA2, YHR131C, SPL2, ARO9, YHR138C, SPS100, DSE2, PEX28, MTC6, SPO16, LAM1, PEX18, YAP1801, THP2, MTG2, ATG7, SPC97, ROF1, STB5, YHR180W, SVP26,
PFS1, PTH1, MDM31, NVJ1, AIM18, AIM46, SMN1, SCH9, SKN7, SET5, YHR210C, YHR214W, PHO12, CSS1, SOA1, YIL165C, NIT1, SUC2, POT1, BNR1, GUT2, NDC80, SSL2, AXL2, REV7,
TPM2, OM45, VHS2, FKH1, ASG1, MET18, POG1, SDP1, COX5B, YIL108W, PFK26, SLM1, XBP1, SGA1, FYV10, PRK1, ICE2, YIL089W, RCI37, HOP1, PCI8, YIL067C, RNR3, YRB2, YIL060W,
YIL059C, RGI2, VHR1, YIL055C, PCL7, NEO1, MET30, PIG2, PKP1, NOT3, CST6, ULP2, EMA17, VID28, FAA3, NAS2, YIA6, INP51, MPH1, EGH1, MSL1, DSN1, VLD1, YIR016W, MET28,
YAP5, DAL81, DAL1, DAL4, DAL7, DAL3, MGA2, LYS1, YIR042C, PAU1, IMA4, YJL213W, OPT1, PEX2, CBP1, RCY1, ECM25, MBB1, SWE1, MNN5, ATG36, RBH1, SWI3, KRE9, TPK1,
YJL163C, JJJ2, FMP33, SSY5, FBP26, VPS35, INO1, DAS1, IRC9, YAK1, GLG2, YJL132W, SPT10, ASF1, MDV1, GZF3, PRM10, YJL107C, IME2, GSM1, GSH1, LSB6, RNR2, RRN7, BBC1,
CTK2, SYS1, COX16, POL31, MET3, YJR015W, TES1, REC107, RAV1, RAD26, HUL4, MLO127, VPS55, BFA1, KCH1, YJR056C, PTK2, YJR079W, GRR1, JSN1, IME1, YJR096W, YJR098C, AIM25, SOD1,
YMR1, YJR115W, JHD2, ENT3, STR2, TTI2, MET5, IML1, YJR154W, AAD10, COS5, FRE2, COS9, SRY1, JEN1, STE6, MNN4, MIA40, MST1, SDS22, HYM1, PXA2, FAT3, COY1, LST4,
ZRT3, NNK1, KKQ8, MCD4, YKL162C, GPM1, NNR2, MCR1, AVT3, OCT1, RCI50, PGM1, DGR2, PRR1, ABF1, SLD2, YKL107W, AAT1, APE1, HSL1, YPF1, CWP1, YJU3, MBR1, YKL091C,
CUE2, CYT2, SRX1, SMY1, AAN1, MUD2, STB6, NUP100, YNK1, YET1, YKL063C, MSN4, SPC42, NFU1, PTM1, UGP1, TUL1, PAN3, SPT23, PRP40, UFD4, BYE1, MET14, PAP1, OSH6,
FOX2, MIC60, IRS4, BCH2, SET3, GMH1, DAL80, DID2, SPC34, KAE1, GAP1, FMP46, TRK2, HFL1, MRS4, RHO4, GLG1, KTR2, OAF3, CCP1, GPT2, MET1, DRE2, SIS2, YKR073C,
ECM4, MSA2, TGL4, PXL1, PCK1, UBP11, SIR1, VBA5, GEX2, AYT1, MHT1, MMP1, GTT2, HSU1, YLL056C, YCT1, YLL053C, AQY2, FRE6, FPS1, UBI4, IRC19, GPI13, FRA1, PAU17,
POM33, PSR1, LMO1, SFI1, RTT109, YLR001C, SSL1, SSK1, NSE1, TEN1, YLR012C, POM34, PSR2, IZH3, YLR030W, YLR031W, RAD5, SMF3, MLH2, PAU23, RIC1, NFG1, YLR046C, FRE8, SPT8,
XYL2, LAM6, BOS1, SIC1, EMP46, GAL2, SRL2, ALT1, XDJ1, SUL2, NYV1, KIN2, CHA4, APC9, CDC45, LCL2, REX3, YLR108C, AHP1, YLR112W, MSL5, CLF1, YPS1, APC2, ACE2,
SLX4, TIS11, PUT1, ACF2, GID11, PCD1, RNH203, SHH4, TAG1, IDP2, RFX1, YLR177W, TFS1, SWI6, TOS4, ATG26, PEX13, UPS1, HMX1, ENT2, CLB4, ATG38, TUB4, CRR1, FRE1,
MSC3, UCC1, BUR2, ADY4, ECM22, EST1, FAR10, VPS34, ERF2, SSP120, SYM1, NDL1, GSY2, LCB5, RED1, NEJ1, PDR8, BOP2, DCS1, PIG1, SMD2, YSH1, PUT7, ECI1, CTS1,
MEC3, COQ11, YLR297W, ECM38, MET17, IMH1, ATG39, MRPL15, SPH1, NKP2, EST2, CWC24, PEX30, TMA10, NMA1, REC102, MID2, VRP1, YLR345W, CIS1, LUG1, ATG33, STE11, NMD4, MDM30,
SSQ1, VID22, STP3, PSY3, CTF3, NAM2, SMC6, ART10, VPS33, SKI2, SFP1, YLR415C, VPS36, ATG17, SPP382, ATG23, ECM30, DIF1, CAR2, SEC39, SIR3, ECM7, FMP27, PDP3, NBP1,
GAB1, COS3, YML131W, MSC1, RSC9, PHO84, GTR1, NDI1, YML119W, TAF8, DAT1, CTK3, BUL2, ZDS2, PML39, CAC2, TSL1, RAD10, RPM2, UFO1, DAK1, SMA2, TEM1, PIF1, NTE1,
HUG1, SML1, CMP2, CYB2, RSE1, GSF2, PRP39, CAT2, VPS71, YMD8, NDC1, USA1, YOX1, NSE5, UNG1, CVM2, PPZ1, UBX2, MIN4, YAP1, GLO1, YML003W, MVP1, TAF4, ADI1,
ANY1, HXT2, SEC59, SPO20, PEX9, STB4, MAC1, MSS1, MRPL3, PEX12, YMR027W, FAR8, RSF1, EIS1, HOF1, RCH1, IMP2, MIH1, MSN2, YET2, ARA2, IOC4, NUP116, CSM3, STB2,
STV1, FET3, RNA14, RIM9, AEP1, SOV1, AVO2, PDS5, VPS20, CTF18, ISF1, YMR084W, YMR085W, SEG1, PDL32, YMR090W, NPL6, AIP1, CTF13, MTG1, ATP25, MUB1, LAF1, YPK2, PGM2,
YKU80, SPG4, HFD1, EUC1, YMR114C, MGR3, SPC24, SHH3, ASI1, EPO1, DLT1, SAS2, REC114, ERG29, PSO2, RIM11, SIP5, LDO45, LDO16, YIM1, YMR155W, AIM36, YMR158C-A, ATG16, CVM1,
INP2, MSS11, PAH1, MME1, ALD3, ALD2, EAR1, HOT1, DDR48, PAI3, SIP18, SPT21, CTL1, YMR181C, SSO2, ADD37, YMR187C, GCV2, SGS1, SPG5, GYL1, ICY1, YMR196W, VTI1, CIK1,
RAD14, YMR206W, YMR209C, MGL2, SKY1, FMP42, UBP8, PEP5, BCH1, RKR1, GAD1, GTO3, HOR7, MLO1, YMR253C, GFD1, ROY1, TPS3, YMR262W, YMR265C, RRN9, URA10, CAT8, GPI12, AEP2,
YKU70, HER2, PRC1, YME2, UBP15, GLC8, TGL3, YMR315W, SNO4, ERR3, COS1, PFA3, KRE1, VNX1, SKP2, STB1, MCK1, BXI1, YPT11, TOS6, TRF5, MRX6, MSB3, MID1, PCL1,
CAF40, WSC2, MET2, BOR1, GOR1, TOF1, ALP1, BSC4, YIF1, LTO1, RTC4, TEX1, SLA2, ATG2, ZWF1, YTP1, BNI4, ELA1, URE2, CNM67, SQS1, ATG4, ALG9, PPN2, PEX17,
VID27, RTT106, NNR1, GCR2, SLZ1, YNL195C, YNL194C, YNL193W, DUG3, NPR1, MRPL22, MDG1, APC1, SKO1, YNL165W, CBK1, ASI2, PGA1, NSG2, CUZ1, MPF1, YNL134C, FYV6, SPC98, ESBP6,
DCP2, DMA2, YNL115C, INP52, LEU4, MET4, AVT4, YNL095C, YPT53, YNL092W, RHO2, PMS1, VAC7, COG5, SFB2, SLM2, COG6, YNL034W, YNL033W, HHF2, CRZ1, SSN8, YNL019C, PBI2, HEF3,
YNL011C, IDP3, ATO2, ATG3, PRP2, SNF12, CPR8, ALG12, ABZ1, SOL1, EGO4, ZRG17, MRX15, AGA1, PET494, FPK1, YNR048W, BIO5, BIO3, FRE4, YNR061C, YNR068C, BSC5, YNR071C, HXT17,
MAN2, AIF1, BDS1, YOL162W, YOL159C-A, HXT11, HPF1, ZPS1, GRE2, SPT20, RTC1, PFK27, HRT1, YOL131W, VPS68, MCH4, RRI2, MSN1, SKM1, YOL107W, WSC3, PKH2, HMI1, SPO21, MSH2,
HAL9, YOL085C, PHM7, ATG34, ATG19, DSC2, THP1, SDH5, NUF2, HST1, RIB2, INP54, APM4, MAM3, PSH1, AIM39, DDR2, GAL11, RRT8, LDS2, PEX15, SIL1, LAG2, YOL024W, TAT2,
TLG2, ESC8, HRD1, PLB3, CSI2, TOP1, SIN3, PHO80, TIR2, PET127, YOR019W, DDL1, AHC1, DFG16, HMS1, SHE4, PEP12, HIR2, WHI2, IRC23, RSB1, TMC1, VHS3, SGT1, YNG1,
MSA1, NRT1, SGO1, UFE1, SKI7, RTS2, DIA2, TGL5, TCB1, YVC1, PTC5, ECM3, CRC1, VAM3, RGS2, TFC7, CEX1, AZF1, GCY1, UBP2, CAT5, AFI1, ORT1, VPS17, ARP8,
LSC1, ELG1, MDM32, MRPL23, ATG40, PDR5, SLP1, ISN1, NFI1, PET123, MTR10, PNS1, YRR1, LCB4, YRM1, DCS2, MPC54, GAC1, DCI1, LAS17, GSP2, YOR186W, SPR1, PEX27, TOA1,
SLK19, PTP2, MGM1, STE13, RCN2, MCT1, ISU2, HER1, MCP1, WTM1, MKK1, YOR238W, ESA1, DGA1, APC5, TRE2, PAC1, RIM20, RDL1, MPD1, YOR289W, MCH5, COT1, FAA1, PMT3,
FRT1, PDR10, KRE5, YOR338W, PUT4, CIN1, TFB6, SOG2, MSC6, GDS1, CIR2, SNX3, PDE2, PIP2, SCP1, RAD17, NDD1, NUD1, ALD4, FRE3, FIT2, FRE5, YOR387C, FDH1, HSP33,
ERR1, PAU22, ERR2, HSP32, SAM3, PBI1, MDL2, KAR9, PLC1, ACM1, DIP5, YPL264C, CUB1, APM1, THI21, YPL257W, BBP1, GYP5, GAL4, YPL247C, ENV7, USV1, YPL229W, CET1, ALG5,
MMT2, GRE1, FMP40, FLC1, PCL8, THI6, IPL1, RKM1, PGC1, TPK2, AFT2, YIG1, CSM4, OXR1, DDC1, GUP2, POS5, UIP4, CTI6, TCO89, CUP9, NIP100, COX10, OYE3, MEX67,
MRX4, REV3, ATG29, MLH3, YPL162C, BEM4, PET20, PEP4, RAD53, RRD2, YPL150W, PPT2, PXA1, FRK1, MKK2, SPP1, ISU1, ODC1, RDS2, COX11, TBF1, SPC29, RNY1, TFB2, VPS30,
DBP1, MRP51, HOS3, YPL113C, PEX25, CAR1, CQD1, DPC25, SYH1, MSD1, FMP30, ATG21, EEB1, YPL077C, YTA6, UBP16, MUK1, BTS1, YPL068C, RGL1, CWC27, ALD6, MFM1, GRX5, SUR1,
LCL1, LEE1, SGF11, VPS16, SSN3, YPL039W, PMA2, TRM44, VTC3, IRC15, TAF3, CHL1, TFC8, LSP1, ULA1, CIT3, HAL1, REC8, RLF2, SDD4, YME1, CCL1, ATH1, APL4, CSR2,
NTO1, SRO7, MSF1, ATG11, SEC8, JID1, MED1, YPR071W, NOT5, OPY2, YPR078C, MRL1, MDM36, ASA1, YPR089W, NVJ2, YPR096C, COG4, ISR1, GLD1, DBF20, CLB5, YPR127W, ANT1, SCD6,
TAZ1, KAR3, YPR148C, NCE102, SUE1, MAY24, PIN3, NCA2, KRE6, GPH1, NUT2, GDB1, ATG13, PZF1, ARR1, ARR2, ARR3, BDH2, ACS1, FLC2, OAF1, GEM1, PTA1, CDC24, FUN19,
PRP45, GIP4, SNC1, FRT2, PSK1, DEP1, CYS3, SWD1, RFA1, UIP3, YAT1, YAR068W, PHO11, RTG3, ECM21, MRX3, HOI1, BOI1, CDC27, ATG8, SSA3, AAR2, PRX1, YEL1, SHP1,
PIN4, MOH1, RRT1, PSY4, YBL044W, STU1, RRN6, LAA2, PDR3, NTH2, COQ1, UGA2, DSF2, FLR1, HHT1, YBR013C, GRX7, GAL7, GAL1, SCO2, YPK3, SCO1, CHS2, FAT1, TCM62,
GIP1, ZTA1, FMP23, REG2, RFS1, YBR053C, MRX18, ORC2, CNM1, ECM2, BAP2, ALG14, HSP26, RDH54, ECM8, SLM4, SPT7, IST2, POL30, KHA1, TOK1, DPB11, SIP4, ALY2, TAX4,
JEM1, ARG2, MPM1, BNA3, YHC3, BIT61, IKS1, ZAP1, TDH1, CHM7, SDH9, GYP6, YJL043W, LOH1, SNX4, VPS53, YBR182C-A, YBR221W-A, YCR095W-A, YDR003W-A, YDR169C-A, CSH1, YER053C-A, YFL041W-A, YGL007C-A,
YGR109W-B, YHR007C-A, YHR050W-A, YIL082W-A, YIR018C-A, LSO1, YKL068W-A, EMT3, GIP2, YMR175W-A, CMC4, DGR1, SLO1, MCO10, YOR316C-A, YOR376W-A, YPL119C-A, YPL038W-A, SPO24, YAL063C-A, TRT2, AAP1, SUP53, YGR161W-C, YGR174W-A,
YNCG0023C, YNCK0005C, YNCG0043C, YNCM0020W, YNCG0040C, YNCL0009C, YNCP0016W, MIN6, RUF21, COX26, WIP1, YCL048W-A, YDL022C-A, CMI8, DPC7, YPR145C-A, YNCL0039W
